Biotransformation rule bt0343: p-Hydroxybenzoate derivative -> 1,4-Dihydroxybenzenoid (EAWAG-BBD)

p-Aminobenzoate derivative -> 1-Hydroxy-4-aminobenzenoid
Aerobic Likelihood: Likely
EAWAG-BBD Reaction(s):
- 4-Aminobenzoate (Nc1ccc(cc1)C([O-])=O) + NAD(P)H + O2 + 2 H+ => p-Aminophenol (Nc1ccc(O)cc1) + NAD(P)+ + H2O + CO2; catalysed by 4-aminobenzoate hydroxylase (EC 1.14.13.27); reference: Tsuji H, Ogawa T, Bando N, Sasaoka K. J Biol Chem (1986) 261(28): 13203-9.
- 4-Hydroxybenzoate (Oc1ccc(cc1)C([O-])=O) + NAD(P)H + O2 + 2 H+ => Hydroquinone (Oc1ccc(O)cc1) + NAD(P)+ + H2O + CO2; catalysed by 4-hydroxybenzoate 1-hydroxylase (EC 1.14.13.64); reference: Eppink MH, Boeren SA, Vervoort J, van Berkel WJ. J Bacteriol (1997) 179(21): 6680-7.
Comments:
This rule acts on most para-hydroxy- or para-amino- benzoate derivatives. It is restricted from acting on hydroxyphthalate derivatives.
Similarities:
bt0060: vic-Hydroxycarboxyaromatic --> Catechol derivative
Enzymes whose known reactions match this rule in silico (enviLink): 4-aminobenzoate 1-monooxygenase (EC 1.14.13.27); 4-hydroxybenzoate 1-hydroxylase (EC 1.14.13.64).